MNXR161750: Phospholipid: diacylglycerol acyltransferase (14:0/16:1(9Z)/16:0)

Reaction: 1,2-Diacyl-sn-glycerol(14:0/16:1(9Z)) + Phosphatidylethanolamine(18:0/16:0) = Triacylglycerol (14:0/16:1(9Z)/16:0) + 1-octadecanoyl-sn-glycero-3-phosphoethanolamine
Not balanced or not checked.

The same reaction in each source database:
- BiGG PLDAGAT_MYRS_HDE_PALM_PE_12_c (Phospholipid: diacylglycerol acyltransferase (14:0/16:1(9Z)/16:0)): 1-Acyl-sn-glycero-3-phosphoethanolamine (n-C18:0) + Triacylglycerol (14:0/16:1(9Z)/16:0) = 1,2-Diacyl-sn-glycerol(14:0/16:1(9Z)) + Phosphatidylethanolamine(18:0/16:0)
